# PPARD+RXR

Organism: Homo sapiens

## Subunits
Peroxisome proliferator-activated receptor delta (PPARD, UniProt Q03181). Ligand-activated transcription factor. Receptor that binds peroxisome proliferators such as hypolipidemic drugs and fatty acids. Has a preference for poly-unsaturated fatty acids, such as gamma-linoleic acid and eicosapentanoic acid. Once activated by a ligand, the receptor binds to promoter elements of target genes. Regulates the peroxisomal beta-oxidation pathway of fatty acids. Functions as transcription activator for the acyl-CoA oxidase gene. Decreases expression of NPC1L1 once activated by a ligand
Retinoic acid receptor RXR-alpha (RXRA, UniProt P19793). Nuclear hormone receptor. Involved in the retinoic acid response pathway. Binds 9-cis retinoic acid (9C-RA). ARF6 acts as a key regulator of the tissue-specific adipocyte P2 (aP2) enhancer

## Reactions it takes part in
PPARD+RXR => Peroxisome proliferator-activated receptor response element (PPRE)
 => PPARD+RXR